Suppressing the PI3K/AKT Pathway by miR-30d-5p Mimic Sensitizes Ovarian Cancer Cells to Cell Death Induced by High-Dose Estrogen
Suppressing the PI3K/AKT Pathway by miR-30d-5p Mimic Sensitizes Ovarian Cancer Cells to Cell Death Induced by High-Dose Estrogen. Alexandra Varga, et al. Biomedicines. 2022 Sep;10(9):2060. PMC9495868, F4

Functional annotation analysis of the targets of miR-30d-5p. Gene–gene and protein–protein interactions of the targets of miR-30d-5p were generated by the miRNet tool.

Text mining of the figure suggests these Homo sapiens genes: RNF2, UBE2D1, NEDD4, MDM2, UBE2D2, CASP3, NOTCH1, IRF2, IGF1R, SMC3, XIAP, UBE2D3, BIRC3, BIRC2, APP, PARP1, SIAH1, RAC1, DAXX, SRSF1, BMI1, YWHAG, ATM, XRCC6, PRKDC, CDK6, ISG15, PRPF40A, MAP3K1, HNRNPU, UBE2E1, CBX3, FZR1, NEDD4L, CBX5, SRSF7, G3BP1, WDR5, TADA2A, SAP18, TP53, CUL3, HNRNPM, HDAC9, BTRC, SKIL, CLTC, VHL, PCNA, DHX15, MAPK8, DDX5, PRPF19, HIPK2, MAP3K7, EZH2, YWHAZ, KPNA2, RUNX1, EIF4A3, SMAD1, YY1, MYH9, PPP1CC, CDK1, SP3, MYC, AR, MED29, TBK1, SYNCRIP, JUN, PSMB1, VIM, CCND1, BCL6, ENO1, RPLP0, ITGA4, CUL2, SUMO3, NCOA3, RPA2, SEC24C, PABPC1, SMAD2, HSP90AA1, YWHAQ, IQCB1, FN1, CUL5, REL, HSPA1A, DDX3X, DYNC1H1, RANBP2, KPNB1, CALM1, RPLP1, RPS15A, EEF1A1, DCUN1D1
